A biochemical reaction

Equation:
Long-chain fatty acid + hn <=> Long-chain alkane + CO2

Compounds:
* CO2 (C00011, CO2)
* hn (C00205)
* Long-chain fatty acid (C00638, C3H5O2R)
* Long-chain alkane (C21763, C2H5R)

Substrate-product pairs:
* Long-chain fatty acid / Long-chain alkane (RC03514)

This reaction is fatty acid carboxy-lyase (light-dependent, alkane-forming).
KEGG reaction R11915

Enzymes:
* fatty acid photodecarboxylase (EC 4.1.1.106)

Orthologs:
* fatty acid photodecarboxylase (FAP, K22464)

Cross-references:
* RHEA: 18972
